acetyl-CoA:acetaldehyde acetyltransferase
KEGG reaction R13177

[Equation]
(R)-Acetoin + CoA + NAD+ <=> Acetaldehyde + Acetyl-CoA + NADH + H+

[Compounds]
  NAD+ (C00003, C21H28N7O14P2)
  NADH (C00004, C21H29N7O14P2)
  CoA (C00010, C21H36N7O16P3S)
  Acetyl-CoA (C00024, C23H38N7O17P3S)
  H+ (C00080, H)
  Acetaldehyde (C00084, C2H4O)
  (R)-Acetoin (C00810, C4H8O2)

[Substrate-product pairs]
  CoA / Acetyl-CoA (RC00004)
  Acetaldehyde / (R)-Acetoin (RC02641)
  Acetyl-CoA / (R)-Acetoin (RC03587)

[Pathways]
  C5-Branched dibasic acid metabolism (map00660)
  Biosynthesis of secondary metabolites (map01110)
  2-Oxocarboxylic acid metabolism (map01210)

[Enzymes]
  acetoin dehydrogenase system (EC 2.3.1.190)
